Curated chemical-gene interactions, Comparative Toxicogenomics Database
Organism: Homo sapiens

The compound results in increased phosphorylation of protein:
- ATF2 (PMID 17030583)

The compound affects the localization of protein:
- PTPRZ1 (PMID 17030583)

Interactions in context:
- Glycosylphosphatidylinositols deficiency inhibits the reaction [the compound results in increased phosphorylation of ATF2 protein] (PMID 17030583)
- methyl-beta-cyclodextrin inhibits the reaction [the compound results in increased phosphorylation of ATF2 protein] (PMID 17030583)
- Glycosylphosphatidylinositols deficiency inhibits the reaction [the compound affects the localization of PTPRZ1 protein] (PMID 17030583)
- methyl-beta-cyclodextrin inhibits the reaction [the compound affects the localization of PTPRZ1 protein] (PMID 17030583)

Effects on cell and tissue processes:
- the compound results in increased cell death, in HeLa Cells (PMID 24188660)
- 5-nitro-2-(3-phenylpropylamino)benzoic acid inhibits the reaction [the compound results in increased positive regulation by symbiont of host receptor-mediated endocytosis], in Duodenum, Cell Line, Tumor (PMID 17030583)
- the compound results in increased positive regulation by symbiont of host receptor-mediated endocytosis, in Duodenum, Cell Line, Tumor (PMID 17030583)
- Glycosylphosphatidylinositols deficiency inhibits the reaction [the compound results in increased positive regulation by symbiont of host receptor-mediated endocytosis], in Duodenum, Cell Line, Tumor (PMID 17030583)
- methyl-beta-cyclodextrin inhibits the reaction [the compound results in increased positive regulation by symbiont of host receptor-mediated endocytosis], in Duodenum, Cell Line, Tumor (PMID 17030583)
- 5-nitro-2-(3-phenylpropylamino)benzoic acid inhibits the reaction [the compound results in increased positive regulation by symbiont of host vacuole organization], in Duodenum, Cell Line, Tumor (PMID 17030583)
- the compound results in increased positive regulation by symbiont of host vacuole organization, in Duodenum, Cell Line, Tumor (PMID 17030583)
- Glycosylphosphatidylinositols deficiency inhibits the reaction [the compound results in increased positive regulation by symbiont of host vacuole organization], in Duodenum, Cell Line, Tumor (PMID 17030583)
- methyl-beta-cyclodextrin inhibits the reaction [the compound results in increased positive regulation by symbiont of host vacuole organization], in Duodenum, Cell Line, Tumor (PMID 17030583)
- the compound results in increased positive regulation of p38MAPK cascade, in Duodenum, Cell Line, Tumor (PMID 17030583)
- Glycosylphosphatidylinositols deficiency inhibits the reaction [the compound results in increased positive regulation of p38MAPK cascade], in Duodenum, Cell Line, Tumor (PMID 17030583)
- methyl-beta-cyclodextrin inhibits the reaction [the compound results in increased positive regulation of p38MAPK cascade], in Duodenum, Cell Line, Tumor (PMID 17030583)
- the compound results in increased protein transport into plasma membrane raft, in Duodenum, Cell Line, Tumor (PMID 17030583)
- [the compound results in increased protein transport into plasma membrane raft] which affects the localization of PTPRZ1 protein, in Duodenum, Cell Line, Tumor (PMID 17030583)
- Glycosylphosphatidylinositols deficiency inhibits the reaction [the compound results in increased protein transport into plasma membrane raft], in Duodenum, Cell Line, Tumor (PMID 17030583)
- Glycosylphosphatidylinositols deficiency inhibits the reaction [[the compound results in increased protein transport into plasma membrane raft] which affects the localization of PTPRZ1 protein], in Duodenum, Cell Line, Tumor (PMID 17030583)
- methyl-beta-cyclodextrin inhibits the reaction [the compound results in increased protein transport into plasma membrane raft], in Duodenum, Cell Line, Tumor (PMID 17030583)
- methyl-beta-cyclodextrin inhibits the reaction [[the compound results in increased protein transport into plasma membrane raft] which affects the localization of PTPRZ1 protein], in Duodenum, Cell Line, Tumor (PMID 17030583)

Compound: Bacterial Toxins (MeSH D001427)
